Relations of Homo sapiens SNORD27 in Comparative Toxicogenomics Database, through Pathway Commons

SNORD27 is affected by 17beta-estradiol [PMID 31614463]; aflatoxin B1 [PMID 27153756]; bisphenol A [PMID 26248216]; doxorubicin [PMID 29803840]; versicolorin A [PMID 32106047].